Relations of Saccharomyces cerevisiae GPD2 in KEGG, through Pathway Commons
Pathway Commons derived these pairs by rule from the database's reactions. Any PMIDs belong to those reactions, and may not test the pair.

GPD2 catalyses a step that follows the step catalysed by PGS1.
GPD2 catalyses a step that precedes the step catalysed by PGS1.
GPD2 controls consumption of dihydroxyacetone phosphate [PMID 16460752, 19666841]; sn-glycerol 3-phosphate.
GPD2 controls production of dihydroxyacetone phosphate; sn-glycerol 3-phosphate [PMID 16460752, 19666841].